RHEA:67340: quercetin 3-O-beta-D-glucoside + malonyl-CoA = quercetin 3-O-(6-O-malonyl-beta-D-glucoside) + CoA

Left side:
- quercetin 3-O-beta-D-glucoside [quercetin 3-O-β-D-glucopyranoside(1−)]: CHEBI:144437; formula C21H19O12, charge -1; SMILES O=c1c(O[C@@H]2O[C@H](CO)[C@@H](O)[C@H](O)[C@H]2O)c(-c2ccc(O)c(O)c2)oc2cc([O-])cc(O)c12
- malonyl-CoA [malonyl-CoA(5−)]: CHEBI:57384; formula C24H33N7O19P3S, charge -5; SMILES CC(C)(COP(=O)([O-])OP(=O)([O-])OC[C@H]1O[C@@H](n2cnc3c(N)ncnc32)[C@H](O)[C@@H]1OP(=O)([O-])[O-])[C@@H](O)C(=O)NCCC(=O)NCCSC(=O)CC(=O)[O-]
Right side:
- quercetin 3-O-(6-O-malonyl-beta-D-glucoside) [quercetin 3-O-(6-O-malonyl-β-D-glucoside)(2−)]: CHEBI:169948; formula C24H20O15, charge -2; SMILES O=C([O-])CC(=O)OC[C@H]1O[C@@H](Oc2c(-c3ccc(O)c(O)c3)oc3cc([O-])cc(O)c3c2=O)[C@H](O)[C@@H](O)[C@@H]1O
- CoA [coenzyme A(4−)]: CHEBI:57287; formula C21H32N7O16P3S, charge -4; SMILES CC(C)(COP(=O)([O-])OP(=O)([O-])OC[C@H]1O[C@@H](n2cnc3c(N)ncnc32)[C@H](O)[C@@H]1OP(=O)([O-])[O-])[C@@H](O)C(=O)NCCC(=O)NCCS
Reaction SMILES (left to right): O=C1C(O[C@@H]2O[C@H](CO)[C@@H](O)[C@H](O)[C@H]2O)=C(C2=CC=C(O)C(O)=C2)OC2=C1C(O)=CC([O-])=C2.CC(C)(COP(=O)([O-])OP(=O)([O-])OC[C@H]1O[C@@H](N2C=NC3=C2N=CN=C3N)[C@H](O)[C@@H]1OP(=O)([O-])[O-])[C@@H](O)C(=O)NCCC(=O)NCCSC(=O)CC(=O)[O-]>>O=C([O-])CC(=O)OC[C@H]1O[C@@H](OC2=C(C3=CC=C(O)C(O)=C3)OC3=C\C([O-])=C/C(O)=C\3C2=O)[C@H](O)[C@@H](O)[C@@H]1O.CC(C)(COP(=O)([O-])OP(=O)([O-])OC[C@H]1O[C@@H](N2C=NC3=C2N=CN=C3N)[C@H](O)[C@@H]1OP(=O)([O-])[O-])[C@@H](O)C(=O)NCCC(=O)NCCS
Status: approved, chemically balanced.
Gene Ontology function: GO:0047165 flavonol-3-O-beta-glucoside O-malonyltransferase activity
Specific form of: a flavonol 3-O-beta-D-glucoside + malonyl-CoA = a flavonol 3-O-(6-O-malonyl-beta-D-glucoside) + CoA (RHEA:20085)

Enzymes curated in Swiss-Prot (1 proteins, 1 organisms):
- Bemisia tabaci (Sweetpotato whitefly) (Aleurodes tabaci): MAT1, Phenolic glucoside malonyltransferase 1 (P0DUQ3; physiological direction left-to-right; experimental; PMID:33770502)

Literature: PMID:33770502, PMID:15860007
